Source: MetaCyc pathway diagram

Processes:
1. a quinone + shikimate => a quinol + 3-dehydroshikimate
   catalysed by: QuiA [membrane]
2. 3-dehydroshikimate => H2O + protocatechuate
   catalysed by: dehydroshikimate dehydratase; QuiC; QsuB; NCU06024; AsbF (needs or is activated by Mn2+) (inhibited by Zn2+)

This is the pathway shikimate degradation I

Identifier: SHIKIMATEDEG-PWY
